triacylglycerol lipase
KEGG ortholog K01046
Symbol: lip, TGL2
EC: 3.1.1.3

Reactions catalysed:
  Triacylglycerol + H2O <=> 1,2-Diacyl-sn-glycerol + Fatty acid (R02250)
  1,2-Diacyl-sn-glycerol + H2O <=> 1-Acylglycerol + Fatty acid (R02687)

Pathways:
  Glycerolipid metabolism (map00561)
  Metabolic pathways (map01100)
  Biosynthesis of secondary metabolites (map01110)

Modules:
  Acylglycerol degradation (M00098)

Functional classification:
  Enzymes > 3. Hydrolases > 3.1  Acting on ester bonds > 3.1.1  Carboxylic-ester hydrolases > 3.1.1.3  triacylglycerol lipase

Genes in model organisms:
  Homo sapiens (human): LIPC, LIPG
  Saccharomyces cerevisiae (budding yeast): TGL2
  Bacillus subtilis subsp. subtilis 168: estA, estB
  Mycobacterium tuberculosis H37Rv: lipY
  Pseudomonas aeruginosa PAO1: lipA, lipC
  Synechocystis sp. PCC 6803: sll1969

Cross-references:
  COG: COG1075
  GO: 0004806

References:
  Gilbert EJ et al. Purification and properties of extracellular lipase from Pseudomonas aeruginosa EF2. J Gen Microbiol 137:2223-9 (1991) PMID:1748875
